Automatic matches of the figure's words to Homo sapiens gene names (unchecked): INSR, MEF2A, TBC1D1, CBL

Caption: The potential mechanisms of metformin’s effect on increased GLUT4-mediated glucose transport include changes in insulin signaling pathway mediators, AMPK activation, epigenetic modifications, and enhancements in GLUT4 trafficking and translocation to the plasma membrane. Legend: INRS—insulin receptor; IRS—insulin receptor substrate; PI3K—phosphatidylinositol 3-kinase; Akt—protein kinase B; AS160—Akt substrate of 160 kDa; SHIP2—inositol-5-phosphatase 2 with Src homologous domain 2; PIP2—phosphatidylinositol-3,4-diphosphate; PIP3—phosphatidylinositol-3,4,5-triphosphate; AMPD—AMP deaminase; AMPK—adenosine 5′-monophosphate-activated protein kinase; MEF2A—myocyte enhancer 2A; lncRNAs—long noncoding RNAs; miRNAs—microRNAs; TBC1D1—TBC domain family, member 1; CAP—Cbl-associated protein.
Paper: Metformin and Insulin Resistance: A Review of the Underlying Mechanisms behind Changes in GLUT4-Mediated Glucose Transport. Rok Herman, et al. Int J Mol Sci. 2022 Feb;23(3):1264. PMC8836112, F1
Pathway figure: Metformin and Insulin Resistance: A Review of the Underlying Mechanisms behind Changes in GLUT4-Mediated Glucose Transport
